System analysis of cross-talk between nuclear receptors reveals an opposite regulation of the cell cycle by LXR and FXR in human HepaRG liver cells
System analysis of cross-talk between nuclear receptors reveals an opposite regulation of the cell cycle by LXR and FXR in human HepaRG liver cells. Leonore Wigger, et al. PLoS One. 2019;14(8):e0220894. PMC6705839, Fig 3

Genes found in the leading edge of the cell cycle pathway at 24h after FXR-L (panel A) and LXR-L (panel B) treatments are highlighted. Boxes with a blue (resp. orange) background denote down-regulated (resp. up-regulated) genes (|log fold change| > 1.2). White boxes with blue (resp. red) text denote smaller down-regulations (resp. up-regulations). Grey boxes denote genes which are not differentially expressed despite appearing in the leading edge. The yellow TGFβ box in panel A corresponds to the TGFβ1, TGFβ2 and TGFβ3 genes that are regulated in opposite directions.

Automatic matches of the figure's words to Homo sapiens gene names (unchecked): SMC3, RAD21, SMAD2, SMAD3, SMAD4, GSK3B, MDM2, SKP2, BUB3, BUB1, CDC20, PCNA, CDC25A, CDK7, CDK2, PLK1, CDH1, E2F1, CDC7, DBF4, ORC2, E2F4, CDK1, MYT1, CDC45, ORC3, ORC4
